# IL22+IL22RA1
Organism: Homo sapiens
Identifier: complex of Q8N6P7_Q9GZX6

Regulation collected from pathway and interaction resources:
1. Signalling regulators without a cited paper, each acts on IL22+IL22RA1: IL22 [CellPhoneDB]

Intercellular roles and location: receptor, transmembrane